Accumulation of misfolded proteins leads to Unfolded Protein Response
Key event relationship 1865, AOP-Wiki
Upstream event: Accumulation of misfolded proteins
Downstream event: Unfolded Protein Response

Part of:
- Inhibition of N-linked glycosylation leads to liver injury (AOP 285)

Description:
The accumulation of unfolded proteins in the ER triggers the activation of sensors involved in the unfolded protein response.

Biological plausibility:
The activation of the UPR is well documented and known to be related to liver injury.

Empirical evidence:
N-linked protein glycosylation occurs in the ER and is linked to the unfolded protein response (Gerlach, Sharma and Leister, 2012; Aebi, 2013)
When cells experience conditions that alter the ER environment, protein folding can be dramatically affected and can lead to the accumulation of unfolded proteins in this organelle. (Ma and Hendershot, 2004) (Hetz, 2012)(Hetz et al., 2011; Chambers and Marciniak, 2014; Hetz and Papa, 2017)
As chaperones of unfolded proteins, BiP dissociates from the three sensors (IER1alph, PERK and ATF6), promoting correct folding. (Ron and Walter, 2007)
Free IRE1 molecules dimerize and auto- transphosphorylate can activate alternative splicing of X-box binding protein 1 (XBP1) mRNA.(Yoshida et al., 2001)
Free PERKs first form dimers, PERK dimers phosphorylate the α subunit of eukaryotic initiation factor 2 (eIF2α), which can activate the transcription factor ATF4. (Vattem and Wek, 2004)
ATF6 translocates to the Golgi apparatus membrane and gets cleaved, which releases a cytosolic 50-kDa domain that operates as a transcription factor (i.e. ATF6 fragment) regulating quality control of proteins. (Haze et al., 1999)
XBP1, ATF4, and ATF6f, enhance the production of BiP, which binds to newly synthesized proteins to maintain photeohomosis. (Ron and Walter, 2007)
XBP1, ATF4, and ATF6f can induce the translation of CCAAT/enhancer-binding protein homologous protein (CHOP). (Oyadomari and Mori, 2004)
Additional articles for the activation of the UPR by accumillation of misfolded proteins (Ramos-Castañeda et al., 2005)(Wang and Kaufman, 2016)(Dufey et al., 2014)

Uncertainties and inconsistencies:
Is there a threshold when the amount of misfolded proteins so great that the adverse outcome is triggered from the UPR?
Are all 3 branches involved in the adverse outcome? Do they need to be individually described? All the complex feedback loops make for many KERs

References:
Aebi, M. (2013) ‘N-linked protein glycosylation in the ER’, Biochimica et Biophysica Acta - Molecular Cell Research. Elsevier B.V., 1833(11), pp. 2430–2437. doi: 10.1016/j.bbamcr.2013.04.001.
Chambers, J. E. and Marciniak, S. J. (2014) ‘Cellular Mechanisms of Endoplasmic Reticulum Stress Signaling in Health and Disease. 2. Protein misfolding and ER stress’, AJP: Cell Physiology, 307(8), pp. C657–C670. doi: 10.1152/ajpcell.00183.2014.
Dufey, E. et al. (2014) ‘Cellular Mechanisms of Endoplasmic Reticulum Stress Signaling in Health and Disease. 1. An overview’, AJP: Cell Physiology, 307(7), pp. C582–C594. doi: 10.1152/ajpcell.00258.2014.
Gerlach, J. Q., Sharma, S. and Leister, K. J. (2012) ‘Endoplasmic Reticulum Stress in Health and Disease’, pp. 23–40. doi: 10.1007/978-94-007-4351-9.
Haze, K. et al. (1999) ‘Mammalian Transcription Factor ATF6 Is Synthesized as a Transmembrane Protein and Activated by Proteolysis in Response to Endoplasmic Reticulum Stress’, Molecular Biology of the Cell, 10(11), pp. 3787–3799. doi: 10.1091/mbc.10.11.3787.
Hetz, C. et al. (2011) ‘The Unfolded Protein Response: Integrating Stress Signals Through the Stress Sensor IRE1 ’, Physiological Reviews. doi: 10.1152/physrev.00001.2011.
Hetz, C. (2012) ‘The unfolded protein response: controlling cell fate decisions under ER stress and beyond’, Nature reviews. Molecular cell biology, 13(2), pp. 89–102. doi: 10.1038/nrm3270.
Hetz, C. and Papa, F. R. (2017) ‘The Unfolded Protein Response and Cell Fate Control’. doi: 10.1016/j.molcel.2017.06.017.
Ma, Y. and Hendershot, L. M. (2004) ‘ER chaperone functions during normal and stress conditions’, Journal of Chemical Neuroanatomy, 28(1–2), pp. 51–65. doi: 10.1016/j.jchemneu.2003.08.007.
Oyadomari, S. and Mori, M. (2004) ‘Roles of CHOP/GADD153 in endoplasmic reticulum stress’, Cell Death and Differentiation. Nature Publishing Group, 11(4), pp. 381–389. doi: 10.1038/sj.cdd.4401373.
Ramos-Castañeda, J. et al. (2005) ‘Deficiency of ATP2C1, a Golgi ion pump, induces secretory pathway defects in endoplasmic reticulum (ER)-associated degradation and sensitivity to ER stress’, Journal of Biological Chemistry, 280(10), pp. 9467–9473. doi: 10.1074/jbc.M413243200.
Ron, D. and Walter, P. (2007) ‘Signal integration in the endoplasmic reticulum unfolded protein response’, Nature Reviews Molecular Cell Biology. doi: 10.1038/nrm2199.
Vattem, K. M. and Wek, R. C. (2004) ‘Reinitiation involving upstream ORFs regulates ATF4 mRNA translation in mammalian cells’, Proceedings of the National Academy of Sciences, 101(31), pp. 11269–11274. doi: 10.1073/pnas.0400541101.
Wang, M. and Kaufman, R. J. (2016) ‘Protein misfolding in the endoplasmic reticulum as a conduit to human disease’, Nature, 529(7586), pp. 326–335. doi: 10.1038/nature17041.
Yoshida, H. et al. (2001) ‘XBP1 mRNA is induced by ATF6 and spliced by IRE1 in response to ER stress to produce a highly active transcription factor’, Cell, 107(7), pp. 881–891. doi: 10.1016/S0092-8674(01)00611-0.